MNXR188890: Tag O reaction for initiation of teichoic acid

Reaction: UDP-N-acetyl-alpha-D-glucosamine + 2 H2O = UMP + N-acetyl-D-glucosamine + 2 H(+) + phosphate
Mass and charge balanced.

The same reaction in each source database:
- BiGG TAGO (Tag O reaction for initiation of teichoic acid): N-Acetyl-D-glucosamine + 2 H+ + Phosphate + UMP C9H11N2O9P = 2 H2O H2O + UDP-N-acetyl-D-glucosamine
- ModelSEED rxn10887 (Tag O reaction for initiation of teichoic acid; TAGO): 2 H2O + UDP-N-acetylglucosamine = Phosphate + 2 H+ + UMP + N-Acetyl-D-glucosamine
